Pathway: protoheme biosynthesis
Organism: Rickettsia bellii (strain RML369-C)

Class: Porphyrin-containing compound metabolism

Sub-pathway: protoheme from protoporphyrin-IX
Step 1 of 1: Ferrochelatase, gene hemH (RBE_1428), UniProt Q1RGK5, EC 4.98.1.1
  heme b + 2 H(+) = protoporphyrin IX + Fe(2+) [RHEA:22584]
  Location: Cytoplasm
  Function: Catalyzes the ferrous insertion into protoporphyrin IX.
  Evidence for the pathway: by sequence model
